SARS-CoV-2 nsp6 and ORF6 to RIG-I-IRF7/3 signaling pathway
KEGG network element N01319, Homo sapiens
Type: Pathogen

## Definition
(nsp6,ORF6) -| IRF3

## Steps
(1) (nsp6,ORF6) (nsp6, SARS coronavirus accessory protein 6) inhibits IRF3.

## Perturbants
  K25016 (nsp6)  nsp6; SARS coronavirus non-structural protein 6
  K24580 (ORF6)  6; SARS coronavirus accessory protein 6

## Genes
  IRF3; interferon regulatory factor 3 (GeneID 3661)

## Network maps
  RLR signaling (nt06519)
  SARS coronavirus 2 (SARS-CoV-2) (nt06171)

## Pathways
  Coronavirus disease (hsa05171)

## Diseases
  COVID-19 (H02398)

## References
  Xia H et al. Evasion of Type I Interferon by SARS-CoV-2. Cell Rep 33:108234 (2020) doi:10.1016/j.celrep.2020.108234
  Harrison AG et al. Mechanisms of SARS-CoV-2 Transmission and Pathogenesis. Trends Immunol S1471-4906(20)30233-7 (2020) doi:10.1016/j.it.2020.10.004
  Lei X et al. Activation and evasion of type I interferon responses by SARS-CoV-2. Nat Commun 11:3810 (2020) doi:10.1038/s41467-020-17665-9
